Reaction: leukotriene C4 + H2O = leukotriene D4 + L-glutamate
Mass and charge balanced.
Compounds:
- leukotriene C4 (MNXM1371560; chebi:57973), C30H45N3O9S, charge -2, SMILES CCCCC/C=C\C/C=C\C=C\C=C\[C@@H](SC[C@H](NC(=O)CC[C@H]([NH3+])C(=O)[O-])C(=O)NCC(=O)[O-])[C@@H](O)CCCC(=O)[O-]
- H2O (WATER; mnx:WATER), H2O, charge 0, SMILES [H]O[H]
- leukotriene D4 (MNXM162546; chebi:63166), C25H39N2O6S, charge -1, SMILES CCCCC/C=C\C/C=C\C=C\C=C\[C@@H](SC[C@H]([NH3+])C(=O)NCC(=O)[O-])[C@@H](O)CCCC(=O)[O-]
- L-glutamate (MNXM741173; chebi:29985), C5H8NO4, charge -1, SMILES [NH3+][C@@H](CCC(=O)[O-])C(=O)[O-]

The same reaction in each source database:
- BiGG: L-Glutamate + Leukotriene D4 ER = H2O H2O + Leukotriene C4 ER
- KEGG: Leukotriene C4 + H2O <=> Leukotriene D4 + L-Glutamate
- MetaCyc: leukotriene C4 + H2O => leukotriene D4 + L-glutamate
- Rhea: leukotriene C4 + H2O = leukotriene D4 + L-glutamate
- ModelSEED: H2O + Leukotriene C4 = L-Glutamate + LTD4
- VMH: Water + leukotriene C4(2-) => L-glutamate + Leukotriene D4

Names: Gamma-glutamyltransferase 5; (5-Glutamyl)-peptide:amino-acid 5-glutamyltransferase Arachidonic acid metabolism; leukotriene-C4 hydrolase; (5-Glutamyl)-peptide:amino-acid 5-glutamyltransferase; R09875; gamma-glutamyltransferase
EC numbers: 2.3.2.2 (gamma-glutamyltransferase); 3.4.19.14 (leukotriene-C4 hydrolase)
Source identifiers: BiGG GGT5r, BiGG r0641, KEGG R09875, MetaCyc RXN-12825, Rhea 31563, ModelSEED rxn02727, VMH GGT5r, VMH r0641
MetaNetX MNXR100134
